GATAD2A (GATA zinc finger domain containing 2A)
Signalling relations curated in SPIKE. Organism: Homo sapiens.

- Member of: Mi-2/NuRD (complex)
- Interacts with: KAT2B (Y2H) [PMID 17145710]; MBD2 (Y2H) [PMID 17145710]; PAK4 (IP) [PMID 16169070]